MNXR101545: Omega-6 desaturase (18:2(9Z,12Z)/16:1(9Z)) (MGDG)

Reaction: Monogalactosyldiacylglycerol (1-(9Z,12Z)-octadecadienoyl,2-(9Z)-hexadecenoyl, 18:2(9Z,12Z)/16:1(9Z)) (MNXM146594) + a reduced ferredoxin [iron-sulfur] cluster (MNXM169) + 4 NADP(+) (MNXM5) + 2 H2O (WATER) = Monogalactosyldiacylglycerol (1-(9Z)-octadecenoyl,2-(9Z)-hexadecenoyl, 18:1(9Z)/16:1(9Z)) (MNXM147159) + an oxidized ferredoxin [iron-sulfur] cluster (MNXM178) + O2 (MNXM735438) + 4 NADPH (MNXM738702)
Not balanced or not checked.

The same reaction in each source database:
- BiGG MGDGW6DS1829Z12Z1619Z (Omega-6 desaturase (18:2(9Z,12Z)/16:1(9Z)) (MGDG)): Reduced ferredoxin + 2 H2O H2O + Monogalactosyldiacylglycerol (1-(9Z,12Z)-octadecadienoyl,2-(9Z)-hexadecenoyl, 18:2(9Z,12Z)/16:1(9Z)) + 4 Nicotinamide adenine dinucleotide phosphate = Oxidized ferredoxin + Monogalactosyldiacylglycerol (1-(9Z)-octadecenoyl,2-(9Z)-hexadecenoyl, 18:1(9Z)/16:1(9Z)) + 4 Nicotinamide adenine dinucleotide phosphate - reduced + O2 O2
- ModelSEED rxn34990 (omega-6 desaturase (18:2(9Z,12Z)/16:1(9Z)) (MGDG); R_MGDGW6DS1829Z12Z1619Z): 4 NADPH + O2 + Oxidizedferredoxin + Monogalactosyldiacylglycerol (1-(9Z)-octadecenoyl,2-(9Z)-hexadecenoyl, 18:1(9Z)/16:1(9Z)) = 2 H2O + 4 NADP + Reducedferredoxin + Monogalactosyldiacylglycerol (1-(9Z,12Z)-octadecadienoyl,2-(9Z)-hexadecenoyl, 18:2(9Z,12Z)/16:1(9Z))
